Transcriptional gene regulation by the hypoxia-inducible factor HIF-1A
Oxygen, oxidative stress, hypoxia, and heart failure. Frank J. Giordano. J Clin Invest. 2005 Mar 1;115(3):500-508. PMC1052012, F3

Transcriptional gene regulation by the hypoxia-inducible factor HIF-1α. HIF-1α protein undergoes rapid prolyl hydroxylation under normoxic conditions by specific cellular prolyl hydroxylases. Direct hydroxylation by ROS is a purported alternative pathway. Hydroxylated HIF interacts with the VHL, a critical member of an E3 ubiquitin ligase complex that polyubiquitylates HIF (Ub, ubiquitin). Polyubiquitylation targets HIF-1α for destruction by the proteosome. Under hypoxia (¬O2) hydroxylation does not occur and HIF-1α is stabilized. Heterodimerization with ARNT forms the active HIF complex that binds to a core hypoxia response element in a wide array of genes involved in a diversity of biological processes germane to cardiovascular function. Transcriptional activation of iNOS expression is shown as an example of how HIF-mediated gene expression can affect ROS generation by generating NO that interacts with O2–– to form ONOO––. NOX2 is shown as a cellular source of O2––.

Possible Homo sapiens genes, matched automatically to the figure's text: HIF1A, EP300, ARNT, CYBB
